EC 1.17.1.9, formate dehydrogenase (SABIO-RK enzyme)
Other names: hydrogenlyase; FDH II; formate:NAD+ oxidoreductase; formate-NAD+ oxidoreductase; FDH I; N-FDH; formic hydrogen-lyase; formate hydrogenlyase; NAD+-linked formate dehydrogenase; NAD+-dependent formate dehydrogenase; formate dehydrogenase (NAD+); NAD+-formate dehydrogenase; formate benzyl-viologen oxidoreductase; formic acid dehydrogenase
Class: Oxidoreductases > Acting on -CH(2) groups > With NAD(+) or NADP(+) as acceptor

Reactions measured:
- NAD+ + Formate <-> NADH + H+ + CO2
- Formate + Coenzyme F420 <-> H+ + CO2 + Reduced coenzyme F420
- Formate + Coenzyme F420 <-> CO2 + Reduced coenzyme F420
- Formate + Coenzyme F0 <-> CO2 + Reduced coenzyme F0
- Formate + Coenzyme F450 <-> CO2 + Reduced coenzyme F450